Pathway figure: In vivo induction of demyelination by direct Mycobacterium leprae injection into sciatic nerves
Paper: Cell Biology of Intracellular Adaptation of Mycobacterium leprae in the Peripheral Nervous System. SAMUEL HESS, et al. Microbiol Spectr. 2019 Jul;7(4):10.1128/microbiolspec.BAI-0020-2019. PMC6700727, FIGURE 5
Automatic matches of the figure's words to Homo sapiens gene names (unchecked): ERBB2, LCK, MICE

Caption: In vivo induction of demyelination by direct M. leprae injection into sciatic nerves of adult Rag-1 knockout mice, suggesting that early demyelination can be caused by the activation of signaling pathways in the absence of immune responses. (A) Schematic showing the activation of Erk1/2 MAPK signaling pathways by extracellular (a) and intracellular (b) M. leprae via two different pathways and their role in proliferation and demyelination. M. leprae binds to the ErbB2 receptor to induce Schwann cell demyelination and proliferation. (a) The binding of M. leprae (ML) to ErbB2 on the surface of myelinated Schwann cells triggers demyelination through the Ras-Raf-MEK-ERK pathway. ErbB2 inhibitors such as herceptin, PKI166, and U0126 block activation of this pathway in response to M. leprae. (b) Intracellular M. leprae induces proliferation of nonmyelinated Schwann cells through a different route to ERK that involves PKCε and Lck and that is independent of signaling through the Ras-Raf-MEK pathway. (B and C) Direct injection of M. leprae into sciatic nerves of Rag–/– knockout mice induces demyelination (C), in contrast to injection of phosphate-buffered saline alone, which shows almost intact myelinated Schwann cell–axon units (B).
